Organism: Candida albicans (Yeast)

Sub-pathway: glutathione from L-cysteine and L-glutamate
Step 1 of 2: Glutamate--cysteine ligase, gene GCS1, UniProt Q9HF78, EC 6.3.2.2
  L-cysteine + L-glutamate + ATP = gamma-L-glutamyl-L-cysteine + ADP + phosphate + H(+) [RHEA:13285]

Pathway: glutathione biosynthesis (sulfur metabolism) in Candida albicans (Yeast).
